Kinin-Kallikrein pathway
Homo sapiens pathway, WikiPathways WP5089
Classified as: kallikrein-kinin cascade pathway

Kinin-Kallikrein pathway for bradykinin formation that leads to bradykinin receptor 1 (BDKRB1) and receptor 2 (BDKRB2) activation in Homo sapiens starting from FXII.

How the pathway is wired (the order is not curated; it follows the arrows of the diagram):
1. SERPING1 inhibits F12
2. F12 leads to KNG1
3. KNG1 leads to KLKB1
4. KLKB1 leads to Bradykinin (EIF3G)
5. Bradykinin (EIF3G) leads to Des-arg(9)-bradykinin (catalysed by CPN1)
6. Bradykinin (EIF3G) leads to BDKRB2
7. Des-arg(9)-bradykinin leads to BDKRB1

Members (8): SERPING1, KLKB1, F12, EIF3G, CPN1, BDKRB1, BDKRB2, KNG1

Compounds: Des-arg(9)-bradykinin (ChEBI 133068)

Diagram labels: Blood vessel
References:
- Bryant JW et al. (2009) Human plasma kallikrein-kinin system: physiological and biochemical parameters. Cardiovasc Hematol Agents Med Chem. PMID 19689262
- Garvin MR et al. (2020) A mechanistic model and therapeutic interventions for COVID-19 involving a RAS-mediated bradykinin storm. Elife. PMID 32633718